A lipid-related gene of Macaca mulatta (LIPID MAPS Proteome Database).

Together, these records describe PRKCI, protein kinase C, iota (Macaca mulatta).